Relations of Homo sapiens CFAP97 in Comparative Toxicogenomics Database, through Pathway Commons
This database curates links between chemicals and genes. Its gene-to-gene pairs are inferred by rule, often only because both genes are linked to the same chemical, so the cited papers may not show a direct effect.

CFAP97 has its expression controlled by NOG [PMID 27188386].
CFAP97 has its state changed by AQP7 [PMID 11972053, 32406909]; AQP9 [PMID 11972053, 19341753, 32406909]; AS3MT [PMID 28537708, 32406909]; CTSL [PMID 23968587, 32406909]; GSTO1 [PMID 16930657, 32406909]; PNP [PMID 12928150, 19248796, 32406909]; SLCO1B1 [PMID 16479312, 32406909].
CFAP97 is affected by 17beta-estradiol [PMID 23019147, 31614463]; 2,3,7,8-tetrachlorodibenzodioxine [PMID 22298810]; FR900359 [PMID 37730182]; aflatoxin B1 [PMID 30157460]; all-trans-retinoic acid [PMID 33167477]; aristolochic acid A [PMID 33212167]; arsenite(3-) [PMID 32406909]; benzo[a]pyrene [PMID 20064835]; bisphenol A [PMID 31601247]; caffeine [PMID 35688186]; dorsomorphin [PMID 27188386]; doxorubicin [PMID 29803840]; leflunomide [PMID 28988120]; paracetamol [PMID 21420995]; perfluorononanoic acid [PMID 32588087]; phenylmercury acetate [PMID 26272509, 27188386]; ribonucleotide; sunitinib [PMID 31533062]; theophylline [PMID 18951874]; trichostatin A [PMID 24935251]; urethane [PMID 28818685]; valproic acid [PMID 23179753, 24383497, 24935251, 25192806, 25979313, 26272509 and 2 more].
CFAP97 is in a complex with G3BP1.